MNXR203575: reaction in the MetaNetX namespace

Reaction: UDP + 1-seleno-beta-D-galactose + H(+) + phosphate = UDP-alpha-D-galactose + selenophosphate + H2O
Mass and charge balanced.

The same reaction in each source database:
- Rhea 82455: selenophosphate + UDP-alpha-D-galactose + H2O = 1-seleno-beta-D-galactose + UDP + phosphate + H(+)
